Regulog: YdcR - Psychromonadaceae/Aeromonadales
Species: Psychromonadaceae/Aeromonadales
Database: RegPrecise 3
Regulator family: GntR/MocR
Regulator type: Transcription factor
Genomes: Aeromonas hydrophila subsp. hydrophila ATCC 7966 (2 genes); Aeromonas salmonicida subsp. salmonicida A449 (2 genes)
Most common sites: AACTGTTATAGGTGT-(10)-AACTGCATCTGTTAT

Regulated gene orthologs, most conserved first:
- PF01654 (Cytochrome d ubiquinol oxidase subunit I (EC 1.10.3.-)): 2 of 2 genomes (AHA_1640, ASA_2721)
- PF02322 (Cytochrome d ubiquinol oxidase subunit II (EC 1.10.3.-)): 2 of 2 genomes (AHA_1641, ASA_2720)
